Proposed signaling network involving mTORC2 and the p38 pathway
Hepatic signaling by the mechanistic target of rapamycin complex 2 (mTORC2). Dudley W. Lamming, et al. FASEB J. 2014 Jan;28(1):300-315. PMC3868844, F6

A proposed signaling network involving mTORC2 and the p38 pathway. This schematic was assembled from MS data, Western blot analyses, and kinase prediction (gray font).

Text mining of the figure suggests these Homo sapiens genes: DEPTOR, MTOR, GYS2, EEF2K, STAT1, XBP1, ADRA1B, ATP11C, FXYD1, ATF1
